Biotin biosynthesis in Thermoanaerobacter pseudethanolicus (strain ATCC 33223 / 39E) (Clostridium thermohydrosulfuricum)

Class: Cofactor biosynthesis

Member: 8-amino-7-oxononanoate synthase, gene Teth39_0287, UniProt B0KC20, EC 2.3.1.47
  6-carboxyhexanoyl-[ACP] + L-alanine + H(+) = (8S)-8-amino-7-oxononanoate + holo-[ACP] + CO2 [RHEA:42288]
  Cofactors: pyridoxal 5'-phosphate
